tiotropium
Type: chemical
Organism: Homo sapiens
Identifier: CHEBI:90960

Targets:
1. tiotropium (chemical) down-regulates the activity of CHRM1 by chemical inhibition. PMID 8441333
2. tiotropium (chemical) down-regulates the activity of CHRM2 by chemical inhibition. PMID 8441333
3. tiotropium (chemical) down-regulates the activity of CHRM3 by chemical inhibition. PMID 8441333